Category: Cystatin
Organism: Homo sapiens
Source: UniProt family, family

Members (15):
- CST1, CST11, CST2, CST3, CST4, CST5, CST6, CST7, CST8, CST9, CST9L, CST9LP1, CSTA, CSTB, CSTL1